Relations of Homo sapiens AXIN1 in Comparative Toxicogenomics Database, through Pathway Commons
This database curates links between chemicals and genes. Its gene-to-gene pairs are inferred by rule, often only because both genes are linked to the same chemical, so the cited papers may not show a direct effect.

AXIN1 controls expression of CTNNB1 [PMID 32005247].
AXIN1 has its expression controlled by WNT1 [PMID 30171970].
AXIN1 is affected by 17beta-estradiol [PMID 20826375, 31614463]; 2-methylcholine [PMID 21179406]; AH23848 [PMID 19407222]; Arsenic [PMID 25304211]; Copper [PMID 30911355]; FR900359 [PMID 37730182]; NMN zwitterion [PMID 32005247]; Nor-9-carboxy-delta9-THC [PMID 30521419]; all-trans-retinoic acid [PMID 15498508]; benzo[a]pyrene diol epoxide I [PMID 19150397]; bisphenol A [PMID 31601247]; butan-1-ol [PMID 29432896]; cadmium atom [PMID 35301059]; chelator [PMID 30911355]; cisplatin [PMID 27392435]; clothianidin [PMID 31626844]; cyclosporin A [PMID 25562108]; diazinon [PMID 22964155]; dibenzo[a,l]pyrene [PMID 16269432]; dioxygen; disodium selenite [PMID 18175754]; paclitaxel [PMID 34648812]; paracetamol [PMID 29067470]; paraquat; perfluorononanoic acid [PMID 32588087].
AXIN1 is affected by perfluorooctane-1-sulfonic acid [PMID 28011154]; phenobarbital [PMID 19159669]; sodium arsenite [PMID 28589171]; sunitinib [PMID 31533062]; tamibarotene [PMID 15498508]; valproic acid [PMID 25979313, 29154799].
AXIN1 is in a complex with CTNNB1 [PMID 10906131, 11157977, 11818547, 16188939, 27046831].